CD46 signalling
Organism: Homo sapiens
Source: CellChatDB v2

Ligand -> receptor pairs (+ joins subunits):
- CD46 -> JAG1 (cell-cell contact; PMID 23086448)

Ligand-side genes: CD46 (Membrane cofactor protein)
Receptor genes: JAG1 (Protein jagged-1)